Pathway figure: Schematic of purinergic receptors and key signaling in Tregs
Paper: Purin Metabolism Is Crucial for Regulatory T Cell Stability and Function. Young S. Lee, et al. Eur J Immunol. 2025 Oct;55(10). PMC13044586, F2
Candidate Homo sapiens genes, from OCR of the figure and alias matching: ADO, MTOR, ATF2, AR, FOXP3, TIGIT

Caption: A schematic of purinergic receptors and key signaling in Tregs. Purine receptors regulate Treg stability and function by modulating intracellular signaling. These receptors fall into three subfamilies: P1, P2X, and P2Y. P1 receptors are G protein-coupled receptors (GPCRs) with A1, A2A, A2B, and A3 subtypes. A1 and A3 signal via Gi, inhibiting adenylate cyclase (AC), reducing cyclic adenosine monophosphate (cAMP) levels. A2A and A2B signal via Gs, activating AC, increasing cAMP. A2B also engages Gq, activating phospholipase C (PLC) and increasing intracellular calcium (Ca2+), influencing protein kinase C (PKC) signaling. P2Y receptors are GPCRs with eight subtypes (P2Y1, P2Y2, P2Y4, P2Y6, P2Y11, P2Y12, P2RY13, and P2Y14), responsive to ATP, UTP, ADP, and UDP with varying potencies (Table 2). Most (P2Y1, P2Y2, P2Y4, P2Y6, and P2Y11) signal via Gq, activating PLC, increasing Ca2+, and simulating PKC. P2Y12, P2Y13, and P2Y14 signal via Gi, inhibiting AC, reducing cAMP, and suppressing protein kinase A (PKA) signaling. P2Y11 can also act via Gs, activating AC and increasing cAMP. P2X receptors are ATP-gated ion channels permeable for Ca2+, Na+, and K+, contributing to Treg responses triggered by ATP binding. The symbolic icons are used to indicate the functional outcomes of signaling pathways: ☠ denotes associations with apoptosis and cellular stress (cell death), indicates involvement in metabolic reprogramming, and ⚠ highlights pathways known to disrupt Foxp3 expression or Treg stability (Treg instability)
